MNXR161402: Phospholipid: diacylglycerol acyltransferase (16:1(9Z)/16:1(9Z)/18:2(9Z,12Z))

Reaction: 1-22:6(4Z,7Z,10Z,13Z,16Z,19Z)-2-lysophosphatidylethanolamine (MNXM1091658) + Triacylglycerol (16:1(9Z)/16:1(9Z)/18:2(9Z,12Z)) (MNXM1094197) = Phosphatidylethanolamine(22:6(4Z,7Z,10Z,13Z,16Z,19Z)/18:2(9Z,12Z)) (MNXM1093916) + 1,2-Diacyl-sn-glycerol (dihexadec-9-enoyl, n-C16:1) (MNXM3774)
Not balanced or not checked.
Compounds:
- 1-22:6(4Z,7Z,10Z,13Z,16Z,19Z)-2-lysophosphatidylethanolamine (MNXM1091658; biggM:1agpe226)
- Triacylglycerol (16:1(9Z)/16:1(9Z)/18:2(9Z,12Z)) (MNXM1094197; biggM:tag1619Z1619Z182n6)
- Phosphatidylethanolamine(22:6(4Z,7Z,10Z,13Z,16Z,19Z)/18:2(9Z,12Z)) (MNXM1093916; biggM:pe226n3182n6)
- 1,2-Diacyl-sn-glycerol (dihexadec-9-enoyl, n-C16:1) (MNXM3774; biggM:12dgr161), C35H64O5, charge 0, SMILES CCCCCCC=CCCCCCCCC(=O)OCC(CO)OC(=O)CCCCCCCC=CCCCCCC

The same reaction in each source database:
- BiGG PLDAGAT_HDE_HDE_LNA_PE_16_c (Phospholipid: diacylglycerol acyltransferase (16:1(9Z)/16:1(9Z)/18:2(9Z,12Z))): 1-22:6(4Z,7Z,10Z,13Z,16Z,19Z)-2-lysophosphatidylethanolamine + Triacylglycerol (16:1(9Z)/16:1(9Z)/18:2(9Z,12Z)) = 1,2-Diacyl-sn-glycerol (dihexadec-9-enoyl, n-C16:1) + Phosphatidylethanolamine(22:6(4Z,7Z,10Z,13Z,16Z,19Z)/18:2(9Z,12Z))
